MNXR196708: nicotine dehydrogenase

Reaction: a reduced two electron carrier (MNXM36) + N-methylmyosmine (MNXM97579) = (S)-nicotine (MNXM727560) + Acceptor (MNXM8975)
Not balanced or not checked.
Compounds:
- a reduced two electron carrier (MNXM36; metacycM:Donor-H2), H4*, charge 0, SMILES [H][*]([H])([H])[H]
- N-methylmyosmine (MNXM97579; chebi:193521), C10H13N2, charge 1, SMILES C[NH+]1CCC=C1C1=CN=CC=C1
- (S)-nicotine (MNXM727560; chebi:59806), C10H15N2, charge 1, SMILES C[NH+]1CCC[C@H]1C1=CN=CC=C1
- Acceptor (MNXM8975; keggC:C00028)
EC numbers: 1.3.99.-

The same reaction in each source database:
- ModelSEED rxn23364 (nicotine dehydrogenase; RXN-13076.c): Nicotine + Acceptor = N-methylmyosmine + Donor-H2
